Defective SLC17A5 causes Salla disease (SD) and ISSD

Organism: Homo sapiens
Source: Reactome R-HSA-5619035

SLC17A5 encodes a lysosomal sialic acid transporter, sialin (AST, membrane glycoprotein HP59) which exports sialic acid (N-acetylneuraminic acid, Neu5Ac) derived from the degradation of glycoconjugates from lysosomes. This export is dependent on the proton electrochemical gradient across the lysosomal membrane. SLC17A5 is present in the pathological tumor vasculature of the lung, breast, colon, and ovary, but not in the normal vasculature, suggesting that the protein may be critical to pathological angiogenesis. Sialin is not expressed in a variety of normal tissues, but is significantly expressed in human fetal lung. Defects in SLC17A5 cause Salla disease (SD) and infantile sialic acid storage disorder (ISSD aka N-acetylneuraminic acid storage disease, NSD). These diseases belong to the sialic acid storage diseases (SASDs) and are autosomal recessive neurodegenerative disorders characterised by hypotonia, cerebellar ataxia and mental retardation with patients excreting large amounts of free Neu5Ac in urine. ISSD is a severe infantile form of SASD with a more severe clinical course than SD (Verheijen et al. 1999, Aula et al. 2000).
PMID: 10581036, 10947946

Parent pathway: SLC transporter disorders

Steps:

(1) Defective SLC17A5 does not cotransport Neu5Ac, H+ from lysosomal lumen to cytosol
Failed reaction: it does not take place, and no products form. Normal inputs: H+ + SA
Location: lysosomal lumen
Defective catalyst: SLC17A5 mutants [lysosomal membrane], lacking its normal sialic acid:proton symporter activity
SLC17A5 encodes a lysosomal sialic acid transporter, sialin (AST, membrane glycoprotein HP59) which exports sialic acid (N-acetylneuraminic acid, Neu5Ac) derived from the degradation of glycoconjugates from lysosomes. This export is dependent on the proton electrochemical gradient across the lysosomal membrane. SLC17A5 is present in the pathological tumor vasculature of the lung, breast, colon, and ovary, but not in the normal vasculature, suggesting that the protein may be critical to pathological angiogenesis. SLC17A5 is not expressed in a variety of normal tissues, but is significantly expressed in human fetal lung. Defects in SLC17A5 cause Salla disease (SD) and infantile sialic acid storage disorder (ISSD aka N-acetylneuraminic acid storage disease, NSD). These diseases belong to the sialic acid storage diseases (SASDs) and are autosomal recessive neurodegenerative disorders characterised by hypotonia, cerebellar ataxia, mental retardation with patients excreting large amounts of free Neu5Ac in the urine (Verheijen et al. 1999, Aula et al. 2000). SD is an adult form of SASD and is particularly found in Northern Finland. The build-up of Neu5Ac in the brain and other tissues result in the clinical phenotype. Mutations that can cause SD include the founder mutation R39C and K136E (Verheijen et al. 1999, Aula et al. 2000, Biancheri et al. 2005). Mutations causing the more severe ISSD include T178Nfs*34, I373Lfs*26, H183R and R334R (Verheijen et al. 1999).
Where:
  SA = N-acetylneuraminate
  SLC17A5 mutants = any of SLC17A5 H183R, SLC17A5 I373Lfs*26, SLC17A5 P334R, SLC17A5 R39C, SLC17A5 T178Nfs*34
  SLC17A5 I373Lfs*26: with Replacement of residues 373 to 397 by LVSSWASQIHLPLFQEWLGPSLLKV
  SLC17A5 T178Nfs*34: with Replacement of residues 178 to 210 by NFQPCMPCGLLGLPLLKEANFLAFHMQEHSLGQ
PMID: 10581036, 16170568, 10947946

Participating genes (1): SLC17A5